PI3K/AKT pathway as a key link modulates the multidrug resistance of cancers
PI3K/AKT pathway as a key link modulates the multidrug resistance of cancers. Rui Liu, et al. Cell Death Dis. 2020 Sep;11(9):797. PMC7515865, F1

The main lipid substrate of PTEN is PIP 3 and indeed PTEN acts as a negative regulator of PI3K/AKT signaling. Among the upstream signaling networks, Akt inactivate TSC1/2 and activate mTORC1. mTORC2 directly phosphorylates Akt at S473 residue leading to its complete activation. This activation of the PI3K/Akt pathway is opposed by PTEN.

Automatic matches of the figure's words to Homo sapiens gene names (unchecked): BCR, PTEN, PDK1, TSC2, TSC1, RHEB
